Caption: Effects of nitrogen on rice ShB. The rice ammonium transporter AMT1;1 positively regulates rice resistance to ShB. This phenomenon is caused not by ammonium itself, but by N-derived metabolites. AMT1;1 enhances the resistance of rice to ShB by promoting the accumulation of N metabolites, such as amino acids and chlorophyll, and activating the downstream ETH signaling pathway. Amino acid (AA) accumulation can inhibit R. solani and promote chlorophyll synthesis, which is a positive regulator of rice ShB. A low concentration of activates the ETH signal through AMT and a high concentration of inhibits the ETH signal. ETH signaling positively regulates ShB resistance and uptake, suggesting that ETH signaling acts downstream of AMT and that uptake is also under feedback control.
Paper: Progress in rice sheath blight resistance research. Jingsheng Chen, et al. Front Plant Sci. 2023;14:1141697. PMC10080073, F3
Pathway figure: Progress in rice sheath blight resistance research
